OptFlux repository model iTZ479: Pentose Phosphate Pathway
Organism: Thermotoga maritima MSB8
8 reactions and 9 genes.

- D-Glucose 6-phosphate + NADP+ => 6-phospho-D-glucono-1,5-lactone + H+ + NADPH in the cytoplasm. glucose 6-phosphate dehydrogenase, encoded by TM_1155.
- 6-phospho-D-glucono-1,5-lactone + H2O => 6-Phospho-D-gluconate + H+ in the cytoplasm. 6-phosphogluconolactonase (EC 3.1.1.31), encoded by TM_1154.
- 6-Phospho-D-gluconate + NADP+ => CO2 + NADPH + D-Ribulose 5-phosphate in the cytoplasm. phosphogluconate dehydrogenase (EC 1.1.1.351, 1.1.1.44), encoded by TM_0438.
- D-Ribulose 5-phosphate <=> D-Xylulose 5-phosphate in the cytoplasm. ribulose 5-phosphate 3-epimerase (EC 5.1.3.1), encoded by TM_1718.
- alpha-D-Ribose 5-phosphate + D-Xylulose 5-phosphate <=> Glyceraldehyde 3-phosphate + Sedoheptulose 7-phosphate in the cytoplasm. transketolase (EC 2.2.1.1), encoded by TM_1762 or (TM_0953 and TM_0954).
- Glyceraldehyde 3-phosphate + Sedoheptulose 7-phosphate <=> D-Erythrose 4-phosphate + D-Fructose 6-phosphate in the cytoplasm. transaldolase (EC 2.2.1.2), encoded by TM_0295.
- D-Erythrose 4-phosphate + D-Xylulose 5-phosphate <=> D-Fructose 6-phosphate + Glyceraldehyde 3-phosphate in the cytoplasm. transketolase (EC 2.2.1.1), encoded by TM_1762 or (TM_0953 and TM_0954).
- alpha-D-Ribose 5-phosphate <=> D-Ribulose 5-phosphate in the cytoplasm. ribose-5-phosphate isomerase (EC 5.3.1.6), encoded by TM_1080.

Genes: TM_1155, TM_0438, TM_1154, TM_1718, TM_1080, TM_0295, TM_1762, TM_0953, TM_0954